1,1-Dichloro-2-(dihydroxy-4'-chlorophenyl)-2-(4'-chlorophenyl)ethylene
KEGG compound C06644
Also called: 3-[2,2-Dichloro-1-(4-chlorophenyl)vinyl]-6-chlorobenzene-1,2-diol; 2,3-Dihydroxy-DDE

Properties:
  Formula: C14H8Cl4O2
  Exact mass: 347.9278
  Mol weight: 350.02

Reactions:
  1,1-Dichloro-2-(dihydroxy-4'-chlorophenyl)-2-(4'-chlorophenyl)ethylene + Oxygen <=> 6-Oxo-2-hydroxy-7-(4'-chlorophenyl)-3,8,8-trichloroocta-2E,4E,7E-trienoate (R05256, EC 1.13.11.-)
  cis-3-[2,2-Dichloro-1-(4-chlorophenyl)vinyl]-6-chlorocyclohexa-3,5-diene-1,2-diol + NAD+ <=> 1,1-Dichloro-2-(dihydroxy-4'-chlorophenyl)-2-(4'-chlorophenyl)ethylene + NADH + H+ (R12025, EC 1.3.1.-)

Pathways:
  Dioxin degradation (map00621)
  Microbial metabolism in diverse environments (map01120)
  Degradation of aromatic compounds (map01220)

Cross-references:
  PubChem: 8870
  ChEBI: 28959
  NIKKAJI: J2.762.571A
